# vesicle-associated membrane protein-associated protein A
KEGG ortholog K06096
Symbol: VAPA

Pathways:
* Cholesterol metabolism (map04979)

Functional classification:
* KEGG Orthology (KO) > Brite Hierarchies > Protein families: genetic information processing > Membrane trafficking
* Membrane trafficking > Endoplasmic reticulum (ER) - Golgi transport > Others > Others
* Membrane trafficking > Autophagy > ER-phagy > Other ER-phagy associated proteins

Genes in model organisms:
* Homo sapiens (human): VAPA
* Mus musculus (house mouse): Vapa
* Drosophila melanogaster (fruit fly): fan
* Rattus norvegicus (rat): Vapa
* Danio rerio (zebrafish): vapa, vapal

Cross-references:
* TC: 9.B.17.1 1.R.1.1.1

References:
* Weir ML et al. Identification of a human homologue of the vesicle-associated membrane protein (VAMP)-associated protein of 33 kDa (VAP-33): a broadly expressed protein that binds to VAMP. Biochem J 333 ( Pt 2):247-51 (1998) PMID:9657962
